How CWIN-mediated extracellular sugar signaling may be sensed at the plasma membrane and transduced to the intracellular space to modulate downstream pathways to regulate ovule initiation
Cell Wall Invertase Is Essential for Ovule Development through Sugar Signaling Rather Than Provision of Carbon Nutrients. Shengjin Liao, et al. Plant Physiol. 2020 Jul;183(3):1126-1144. PMC7333721, F10

A model of how CWIN-mediated extracellular sugar signaling may be sensed at the plasma membrane and transduced to the intracellular space to modulate downstream pathways to regulate ovule initiation. In Arabidopsis gynoecia, Suc is unloaded symplasmically through PD for ovule primordium formation. Some Suc must have escaped to the cell wall for hydrolysis by CWIN into Glc and Fru. Silencing of CWIN would result in changes in the extracellular sugar level or flux, thereby generating sugar signal, which may be sensed by (1) RLKs transmitted through a small GTPase (Rop) into the cytoplasm that regulate gene expression in the nucleus and (2) HXTs, including clade I and II SWEETs and H+/Hex symporters, to control cytosolic hexose level and sugar homeostasis, which may then be sensed by hexokinase or other proteins to regulate downstream gene expression. In this study, the expression of CWIN gene was silenced in the ovule initiating region. This genetic intervention reduced the expression of hexose/H+ symporters and SWEETs for hexoses and likely their activities, thereby affecting intracellular sugar homeostasis and signaling. In parallel, expression of RLKs and Rops was increased and decreased, respectively, in response to CWIN silencing, suggesting a disturbance of the RLK-Rop-mediated signaling pathway. Both scenarios could disrupt downstream molecular pathways required for ovule initiation, including genes encoding MADS TFs, such as STK, and the early auxin signaling proteins, SAURs, leading to blockage of ovule initiation. Solid and dash-dotted lines indicate known and predicted pathways, respectively.
